Automatic matches of the figure's words to Homo sapiens gene names (unchecked): MST1, LATS1, LATS2, SAV1, ANKRD1

Caption: Proposed mechanism of action of GA-017. GA-017 inhibits the kinase activity of LATS1/2 and subsequently stabilizes YAP/TAZ, inducing the expression of YAP/TAZ-regulated genes. The gene products consequently enhance the proliferation of cells. Subsequently observed changes in MST1/2 and LATS1/2 are indicated on the left. A possible feedback is also shown. LATS, large tumor suppressor protein; MST, Mammalian Ste20-like kinase; TAZ, transcriptional coactivator with PDZ-binding motif; YAP, Yes-associated protein.
Paper: Small molecule LATS kinase inhibitors block the Hippo signaling pathway and promote cell growth under 3D culture conditions. Ayako Aihara, et al. J Biol Chem. 2022 Apr;298(4):101779. PMC8988011, F7
Pathway figure: Small molecule LATS kinase inhibitors block the Hippo signaling pathway and promote cell growth under 3D culture conditions
